Relations of Homo sapiens (6R)-5,10-methylenetetrahydrofolate(2-) in Recon X, through Pathway Commons
These relations were computed from reaction records, so a cited paper may support only one of the underlying steps.

(6R)-5,10-methylenetetrahydrofolate(2-) is produced from (6R)-5,10-methenyltetrahydrofolate [PMID 2786332, 8218174, 12937168]; (6S)-5,6,7,8-tetrahydrofolate(2-) [PMID 8505317, 8611185, 9038835, 10444331, 15355973]; 5-methyltetrahydrofolic acid [PMID 1119805, 2383427, 3735413]; 6,7-dihydrobiopterin [PMID 3735413]; FAD [PMID 10444331]; L-serine [PMID 8505317, 8611185, 9038835]; S(8)-aminomethyldihydrolipoylprotein [PMID 15355973]; sarcosine [PMID 10444331].
(6R)-5,10-methylenetetrahydrofolate(2-) is used to produce (6R)-5,10-methenyltetrahydrofolate [PMID 2786332, 8218174, 12937168]; (6S)-5,6,7,8-tetrahydrofolate(2-) [PMID 7916605, 8505317, 8611185, 9038835]; 5-methyltetrahydrofolic acid [PMID 1119805, 2383427]; L-serine [PMID 8505317, 8611185, 9038835]; dTMP [PMID 2243092, 14967037]; dihydrofolate(2-) [PMID 2243092, 14967037]; glycine [PMID 7916605].
(6R)-5,10-methylenetetrahydrofolate(2-) reacts with ammonium [PMID 7916605]; carbon dioxide [PMID 7916605]; dUMP(2-) [PMID 2243092, 14967037]; glycine [PMID 8505317, 8611185, 9038835].